EC 2.7.1.137: phosphatidylinositol 3-kinase (BRENDA) (part 9 of 10)
Reaction: ATP + 1-phosphatidyl-1D-myo-inositol = ADP + 1-phosphatidyl-1D-myo-inositol 3-phosphate

Protein in Rickettsia typhi: RT0135 (Q68XM2) (progressed in Vero 76 cells) [Voss 2020]
Natural substrates and products in Rickettsia typhi: ATP + 1-phosphatidyl-1D-myo-inositol -> ADP + 1-phosphatidyl-1D-myo-inositol 3-phosphate [Voss 2020]
Substrates and products in Rickettsia typhi: wild-type Risk1 binds preferentially to PIs (i.e., phosphatidylinositol [PI], phosphatidylinositol 4-phosphate [PI(4)P], phosphatidylinositol 4,5-bisphosphate [PI(4,5)P2], phosphatidylinositol 3,4,5-trisphosphate [PI(3,4,5)P3], and phosphatidylserine [PS]) over other lipids such as phosphatidylethanolamine (PE), phosphatidylcholine (PC), diacylglycerol (DAG), cholesterol, or sphingomyelin. Class III PI3Ks convert PI to phosphatidylinositol 3-phosphate [PI(3)P] [Voss 2020]
Cofactors in Rickettsia typhi: ATP [Voss 2020]
Metals and ions in Rickettsia typhi: Mg2+ (required) [Voss 2020]
Inhibitors (-) in Rickettsia typhi: 1-([2-[(2-chloropyridin-4-yl)amino]-4'-(cyclopropylmethyl)[4,5'-bipyrimidin]-2'-yl]amino)-2-methylpropan-2-ol (Vpsn34-IN1) [Voss 2020]; proteinase K (proteinase K treatment of partially purified Rickettsia typhi results in a dose-dependent degradation of Risk1 on the bacterial membrane) [Voss 2020]
Function in Rickettsia typhi: evolution (RT0135 contains conserved residues within the catalytic and activation loops of the diverse PI3/PI4 family effectors) [Voss 2020]; malfunction (pretreatment of Rickettsia with Risk1-specific antibody for various lengths of time shows that neutralization of Risk1 significantly reduces Rickettsia typhi internalization, which is consequently resulting in an increase in bacterial adherence. In contrast, pretreatment of Rickettsia typhi with an alphaIgG isotype control Ab shows no reduction in bacterial internalization, indicating that the reduction in Rickettsia typhi infectivity is the result of direct inhibition of Risk1 functionality and not due to steric hindrance induced by the Fc portion of the alphaRisk1 Ab. Cells overexpressing wild-type Risk1 have an about 2.5fold higher bacterial burden than cells expressing either vector or Risk1 H297A mutant. Inhibition of PI3K activity negatively affects Rickettsia typhi internalization and the colocalization of Risk1 with Rab5 and EEA. Cells transfected with Risk1 H297A display a significant increase in apoptosis1) [Voss 2020]; metabolism (no association between Beclin-1 and Risk1 or Bcl-2 is observed after prolonged Rickettsia typhi infection) [Voss 2020]; physiological function (Risk1 is a phosphatidylinositol 3-kinase (PI3K) and a secreted effector involved in Rickettsia typhi host cell invasion, a T4SS effector, and the first bacterial secretory kinase with both class I and III PI3K activities. The rickettsial effector phosphatidylinositol 3-kinase (PI3K) has a dual specificity for phosphoinositides. Risk1 is a phosphatidylinositol 3-kinase with class I and III activities critical for Rickettsia typhi invasion. During infection, Risk1 targets the Rab5-EEA1-phosphatidylinositol 3-phosphate [PI(3)P] signaling axis to promote bacterial phagosomal escape. binding to Rab5 requires the kinase activity of Risk1. Subsequently, Rickettsia typhi undergoes ubiquitination and induces host autophagy. Maturation to autolysosomes is subverted to support intracellular growth. Only enzymatically active Risk1 binds the Beclin-1 core complex and contributes to Rickettsia typhi-induced autophagosome formation. Risk1, with dual class I and class III PI3K activities, alters host PI metabolism and consequently subverts intracellular trafficking to facilitate intracellular growth of Rickettsia typhi. Risk1 targets endosomal trafficking and Rickettsia typhi-induced autophagy to promote intracellular growth. Risk1, via its kinase activity, contributes to a nonapoptotic cell rounding phenotype) [Voss 2020]
Localisation in Rickettsia typhi: the enzyme is secreted intracellularly in the host cell by Rickettsia typhi. Risk1 is present in both the pellet and supernatant of infected cells, implying that Risk1 is secreted into the host cell cytoplasm. Risk1 and Rab5 or EEA1 colocalization [Voss 2020]
Source tissue in Rickettsia typhi: the enzyme is secreted intracellularly in the host cell by Rickettsia typhi. Risk1 is present in both the pellet and supernatant of infected cells, implying that Risk1 is secreted into the host cell cytoplasm. Risk1 is deposited on the rickettsial cell surface after translocation through the secretion channel and is delivered into the host cell environment during Rickettsia typhi infection. Strong colocalization is observed between wild-type Risk1 and the tagged biosensors for PI(3)P, PI(3,4,5)P3, PI(3,4)P2, and PI(4,5)P2 in host cells [Voss 2020]
Post-translational modification in Rickettsia typhi: proteinase K treatment of partially purified Rickettsia typhi results in a dose-dependent degradation of Risk1 on the bacterial membrane [Voss 2020]
Variants in Rickettsia typhi: H297A (site-directed mutagenesis, a kinase dead mutant. Overexpression of Risk1 H297A results in a significant reduction in colocalization with all tested PI sensors. Cells transfected with Risk1 H297A display a significant increase in apoptosis) [Voss 2020]
Subunits in Rickettsia typhi: x * 81000, native enzyme, SDS-PAGE, x * 82000, recombinant codon-optimized enzyme, SDS-PAGE [Voss 2020]
Cloning in Rickettsia typhi: gene RT1035, recombinant expression of wild-type and mutant enzymes in HeLa cells [Voss 2020]
Names used in Rickettsia typhi: phosphatidylinositol 3-kinase [Voss 2020]; PI3K [Voss 2020]; Rickettsia intracellular secreted kinase-1 [Voss 2020]; Risk1 [Voss 2020]; RT0135 [Voss 2020]

Protein in Sus scrofa: studied in [Tang 1997]; PIK3R5 (O02696), PIK3CG (O02697) [Stephens 1997]
Substrates and products in Sus scrofa: ATP + 1-phosphatidylinositol -> ADP + phosphatidylinositol 3-phosphate [Tang 1997, Stephens 1997]; ATP + phosphatidylinositol 4,5-bisphosphate -> ADP + phosphatidylinositol 3,4,5-trisphosphate [Tang 1997]; ATP + phosphatidylinositol 4-phosphate -> ADP + phosphatidylinositol 3,4-bisphosphate [Tang 1997]
Inhibitors (-) in Sus scrofa: LY294002 (IC50 values: 2 mM) [Tang 1997]; Wortmannin (IC50: 10 nM) [Tang 1997]
IC50 in Sus scrofa: 0.00001 mM for Wortmannin (IC50: 10 nM) [Tang 1997]; 2 mM for LY294002 (IC50 values: 2 mM) [Tang 1997]
KM in Sus scrofa: 10 mM for phosphatidylinositol 4-phosphate [Tang 1997]; 15 mM for phosphatidylinositol 4,5-bisphosphate [Tang 1997]; 25 mM for ATP (reaction with phosphatidylinositol) [Tang 1997]; 37 mM for ATP (reaction with phosphatidylinositol 4,5-diphosphate) [Tang 1997]; 44 mM for ATP (reaction with phosphatidylinositol 4-phosphate) [Tang 1997]; 64 mM for phosphatidylinositol [Tang 1997]
Localisation in Sus scrofa: cytosol [Tang 1997]
Source tissue in Sus scrofa: platelet [Tang 1997]
Names used in Sus scrofa: p110g-related PI 3-kinase [Tang 1997]

Protein in Canis lupus familiaris: studied in [Rivard 2009]
Natural substrates and products in Canis lupus familiaris: ATP + 1-phosphatidyl-1D-myo-inositol -> ADP + 1-phosphatidyl-1D-myo-inositol 3-phosphate (catalyzed by class I and III, and probably by class II enzymes, overview. PI3K is part of the plasma membrane E-cadherin signaling complex) [Rivard 2009]; the enzyme is activated and associated to E-cadherin complexes, the assembly is mediated by docking proteins, e.g. beta-catenin, gamma-catenin, and Dlg, and involves c-SRC. Cell-cell adhesion induces c-SRC recruitment and E-cadherin complex assembly as well as activity of PI3K, regulatory and molecular mechanism, overview. PI3K, stimulated by E-cadherin adhesion, activates PKB/Akt [Rivard 2009]
Substrates and products in Canis lupus familiaris: ATP + 1-phosphatidyl-1D-myo-inositol -> ADP + 1-phosphatidyl-1D-myo-inositol 3-phosphate [Rivard 2009]
Cofactors in Canis lupus familiaris: ATP [Rivard 2009]
Activators (+) in Canis lupus familiaris: beta-catenin (tyrosine-phopshorylated) [Rivard 2009]; c-Src [Rivard 2009]; Dlg (tyrosine-phopshorylated) [Rivard 2009]; the enzyme is activated and associated to E-cadherin complexes, the assembly is mediated by docking proteins, e.g. beta-catenin, gamma-catenin, and Dlg, and involves c-SRC. Cell-cell adhesion induces c-SRC recruitment and E-cadherin complex assembly as well as activity of PI3K, regulatory and molecular mechanism, overview. Interaction of docking proteins via the p85 subunit of PI3K [Rivard 2009]
Inhibitors (-) in Canis lupus familiaris: LY294002 [Rivard 2009]; Wortmannin [Rivard 2009]
Function in Canis lupus familiaris: physiological function (Tiam1-mediated Rac1 activation and E-cadherin-mediated cell-cell adhesion are dependent on PI3K activity, regulation, overview. The signaling hierarchy leads from PI3K to Tiam1 to Rac to the actin cytoskeleton resulting in adherens junction formation. PI3K is involved in E-cadherin-dependent regulation of epithelial cell differentiation and polarity) [Rivard 2009]
Localisation in Canis lupus familiaris: PI3K associates with E-cadherin and part of the E-cadherin signaling complex, which is intergrated into the plasma membrane, complex formation, overview [Rivard 2009]
Source tissue in Canis lupus familiaris: MDCK cell [Rivard 2009]
Variants in Canis lupus familiaris: a mutant with a deletion in the binding site of the p110 catalytic subunit is dominant negative [Rivard 2009]
Names used in Canis lupus familiaris: PI3K [Rivard 2009]

Protein in Trypanosoma cruzi: A9QWR8 (CL Brener strain) [Schoijet 2008]
Natural substrates and products in Trypanosoma cruzi: ATP + 1-phosphatidyl-1D-myo-inositol -> ADP + 1-phosphatidyl-1D-myo-inositol 3-phosphate (TcVps34 specifically phosphorylates phosphatidylinositol to produce phosphatidylinositol 3-phosphate) [Schoijet 2008]
Cofactors in Trypanosoma cruzi: ATP [Schoijet 2008]
Inhibitors (-) in Trypanosoma cruzi: LY-294,002 [Schoijet 2008]; inhibition of TcVps34 with specific PI3K inhibitors, such as wortmannin and LY294000, result in reduced regulatory volume decrease after hyposmotic stress [Schoijet 2008]; Wortmannin [Schoijet 2008]
Function in Trypanosoma cruzi: malfunction (inhibition of TcVps34 with specific PI3K inhibitors, such as wortmannin and LY294000, result in reduced regulatory volume decrease after hyposmotic stress) [Schoijet 2008]; physiological function (the Trypanosoma cruzi phosphatidylinositol 3-kinase, TcVps34, is involved in osmoregulation and receptor-mediated endocytosis. TcVps34 participates in the endocytic pathway, fluid phase uptake of BSA and receptor-mediated endocytosis of transferrin. Multiple roles for TcVps34, schematic overview) [Schoijet 2008]
Localisation in Trypanosoma cruzi: plasma membrane [Schoijet 2008]
Source tissue in Trypanosoma cruzi: epimastigote [Schoijet 2008]
Variants in Trypanosoma cruzi: in TcVps34-overexpressing cells, the activities of vacuolar-H+-ATPase and vacuolar H+-pyrophosphatase are altered, suggesting defects in the acidification of intracellular compartments, phenotype, overview. Overexpressing cells show resistance to PI3K inhibitors. TcVps34-overexpressing epimastigotes show morphological alterations in the plasma membrane region between the cytostome and the flagellar pocket [Schoijet 2008]
Cloning in Trypanosoma cruzi: DNA and amino acid sequence determination and analysis, recombinant expression of the His-tagged TcVps34 in Escherichia coli strain BL21(DE3) and complementation of an enzyme-deficient Saccharomyces cerevisiae knockout mutant strain [Schoijet 2008]
Purification in Trypanosoma cruzi: recombinant His-tagged TcVps34 from Escherichia coli strain BL21(DE3) by affinity chromatography [Schoijet 2008]
Names used in Trypanosoma cruzi: TcVps34 belongs to the class III PI3K family [Schoijet 2008]; PI3K [Schoijet 2008]; TcVps34 [Schoijet 2008]

Protein in Xenopus laevis: studied in [Park 2008, Mammadova 2009]
Natural substrates and products in Xenopus laevis: PI3K inhibits recombinantly expressed rat excitatory amino acid transporter 4 in oocytes, which is inhibited by the specific PI3K inhibitor wortmannin [Park 2008]; ATP + 1-phosphatidyl-1D-myo-inositol -> ADP + 1-phosphatidyl-1D-myo-inositol 3-phosphate [Mammadova 2009]
Cofactors in Xenopus laevis: ATP [Mammadova 2009]
Metals and ions in Xenopus laevis: Mg2+ [Mammadova 2009]
Inhibitors (-) in Xenopus laevis: Wortmannin [Park 2008]; LY294002 (inhibits sperm-induced activation of the tyrosine kinase Src and a transient increase in the intracellular concentration of Ca2+ at fertilization. LY294002 also has an inhibitory effect on the Ca2+-dependent breakdown of the Mos protein kinase and cyclin B2 as well as dephosphorylation of mitogenactivated protein kinase) [Mammadova 2009]
Function in Xenopus laevis: physiological function (phosphatidylinositol 3-kinase is involved in sperm-induced tyrosine kinase signaling in Xenopus egg fertilization. Inhibition of sperm-induced activation of the tyrosine kinase Src and a transient increase in the intracellular concentration of Ca2+ at fertilization, overview. PIP3 acts as a positive regulator of the Src signaling pathway in Xenopus fertilization) [Mammadova 2009]
Localisation in Xenopus laevis: membrane [Mammadova 2009]
Source tissue in Xenopus laevis: oocyte [Park 2008]; egg [Mammadova 2009]
pH optimum in Xenopus laevis: 7.5 (assay at) [Mammadova 2009]
Names used in Xenopus laevis: phosphatidylinositol 3-kinase [Park 2008]; PI3K [Park 2008]; PI 3-kinase [Mammadova 2009]

Protein in Drosophila melanogaster: studied in [Vanhaesebroeck 2001]; Pi3K68D (Q9VTN5) [Molz 1996, MacDougall 1995]; Pi3K92E (P91634) [Leevers 1996]; Pi3K59F (P91635) [Linassier 1997]
Natural substrates and products in Drosophila melanogaster: role for Dp110 in growth control during Drosophila development [Leevers 1996]
Substrates and products in Drosophila melanogaster: ATP + 1-phosphatidylinositol -> ADP + phosphatidylinositol 3-phosphate [Vanhaesebroeck 2001, Molz 1996, Leevers 1996, Linassier 1997, MacDougall 1995]; ATP + phosphatidylinositol 4-phosphate -> ADP + phosphatidylinositol 3,4-bisphosphate [Molz 1996]
Inhibitors (-) in Drosophila melanogaster: Nonidet P40 [Linassier 1997]; Wortmannin (IC50 10 nM) [Linassier 1997]
IC50 in Drosophila melanogaster: 0.00001 mM for Wortmannin (IC50 10 nM) [Linassier 1997]
Cloning in Drosophila melanogaster: expression of the complete coding sequence as a glutathione S-transferase fusion protein in Sf9 cells [Linassier 1997]
Names used in Drosophila melanogaster: phosphoinositide 3-kinase Dp110 [Leevers 1996]; PI3K_59F [Linassier 1997]; PI3K_68D [MacDougall 1995]

Protein in Komagataella pastoris: studied in [Farre 2010]
Activators (+) in Komagataella pastoris: Atg14 (PAS localization, along with that of the other components of PI3K complex I, requires Atg14) [Farre 2010]; Atg6 (in the absence of PpAtg6, PpUvrag-GFP as well as PpAtg8 fully mislocalized to the cytosol) [Farre 2010]; Vps15 [Farre 2010]; Vps38 (the endosomal localization of Atg6 and the other components of PI3K complex II requires Vps38) [Farre 2010]
Function in Komagataella pastoris: physiological function (Atg6/Beclin 1, the phosphatidylinositol 3-kinase Vps34, and associated proteins Atg6 and Vps15 have direct or indirect roles in autophagic pathways. Roles of PI3K complex proteins and PpUvrag in autophagy, autophagy-related and the VPS pathways, overview. PpUvrag is required for the vacuolar sorting of PpCPY and in its absence PpCPY is mis-sorted) [Farre 2010]
Localisation in Komagataella pastoris: phagophore (PI3K complex localization during the elongation of the phagophor) [Farre 2010]
Names used in Komagataella pastoris: PI3K [Farre 2010]; VPS34 [Farre 2010]

Protein in Danio rerio: studied in [Hong 2008]
Cofactors in Danio rerio: ATP [Hong 2008]
Function in Danio rerio: physiological function (role of crosstalk between phosphatidylinositol 3-kinase and extracellular signal-regulated kinase/mitogen-activated protein kinase pathways in artery-vein specification, mechanism of artery-vein specification during embryogenesis, the developmental process involves several protein factors, overview. PI3K is involved in the PI3K-ATK pathway, activated by the vascular endothelial growth factor, VEGF) [Hong 2008]
Source tissue in Danio rerio: angioblast [Hong 2008]; artery [Hong 2008]; vein [Hong 2008]
Names used in Danio rerio: phosphoinositide-3-kinase [Hong 2008]; PI3K [Hong 2008]

Protein in Schizosaccharomyces pombe: tor1 (O14356), pik3 (P50520), tor2 (Q9Y7K2) [Wood 2002]; pik3 (P50520) [Kimura 1995, Takegawa 1995]; tor1 (O14356), tor2 (Q9Y7K2) [Volinia 1994]; tor1 (O14356) [Weisman 2001]
Natural substrates and products in Schizosaccharomyces pombe: essential for normal cell growth and vacuole morphology [Takegawa 1995]
Substrates and products in Schizosaccharomyces pombe: ATP + 1-phosphatidylinositol -> ADP + phosphatidylinositol 3-phosphate [Wood 2002, Kimura 1995, Takegawa 1995, Volinia 1994, Weisman 2001]

Protein in Xenopus sp.: studied in [Deuter-Reinhard 1997, Thomson 1996, Yang 2008]
Natural substrates and products in Xenopus sp.: generation of phosphatidyl 3,4,5-triphosphate by phosphatidylinositol 3-kinase is necessary for insulin-induced germinal vesicle breakdown in Xenopus oocytes [Deuter-Reinhard 1997]; lysophosphatidic acid stimulates glucose transport in Xenopus oocytes via a phosphatidylinositol 3'-kinase [Thomson 1996]; overexpression of mkrn2 completely abrogates constitutively active PI3K- and Akt-induced, but not dominant negative glycogen synthase kinase-3beta-induced, neural cell adhesion molecule expression, indicating that mkrn2 acts downstream of PI3K and Akt and upstream of GSK-3beta. Important role of mkrn2 as a new player in PI3K/Akt-mediated neurogenesis during Xenopus embryonic development [Yang 2008]
Substrates and products in Xenopus sp.: ATP + 1-phosphatidylinositol -> ADP + phosphatidylinositol 3-phosphate [Deuter-Reinhard 1997, Thomson 1996]
Source tissue in Xenopus sp.: oocyte [Deuter-Reinhard 1997, Thomson 1996]

Protein in Glycine max: P42347, P42348 [Hong 1994]
Natural substrates and products in Glycine max: enzyme is induced during soybean nodule organogenesis and plays a pivotal role in development of the peribacteroid membrane forming a subcellular compartment [Hong 1994]; PI3K plays a pivotal role in development of the peribacteroid membrane forming a subcellular compartment [Hong 1994]
Substrates and products in Glycine max: ATP + 1-phosphatidylinositol -> ADP + phosphatidylinositol 3-phosphate [Hong 1994]
Source tissue in Glycine max: nodule [Hong 1994]; root [Hong 1994]

Protein in Cavia porcellus: studied in [Okada 1994a]
Natural substrates and products in Cavia porcellus: enzyme is involved in formyl peptide-induced stimulation of neutrophils [Okada 1994a]
Substrates and products in Cavia porcellus: ATP + 1-phosphatidylinositol -> ADP + phosphatidylinositol 3-phosphate [Okada 1994a]
Inhibitors (-) in Cavia porcellus: Wortmannin (inhibition is of a noncompetitive type with regard to ATP, observed with phosphatidylinositol, phosphatidylinositol monophosphate, or phosphatidylinositol bisphosphate as substrate) [Okada 1994a]
Localisation in Cavia porcellus: cytosol [Okada 1994a]
Source tissue in Cavia porcellus: neutrophil [Okada 1994a]

Protein in Oryza sativa: studied in [Liu 2012]
Inhibitors (-) in Oryza sativa: LY294002 (application inhibits rice seed germination and the expression of NADPK oxidase) [Liu 2012]; Wortmannin (application inhibits rice seed germination and the expression of NADPK oxidase) [Liu 2012]
Function in Oryza sativa: physiological function (PI3K regulates NADPH oxidase activity through modulating the recruitment of Rac-1 to plasma membrane and accelerates the process of rice seed germination) [Liu 2012]
Expression in Oryza sativa: up-regulated (expression of PI3K in seed increases with the prolongation of imbibition time) [Liu 2012]
Source tissue in Oryza sativa: seed (PI3K regulates NADPH oxidase activity through modulating the recruitment of Rac-1 to plasma membrane and accelerates the process of rice seed germination) [Liu 2012]

Protein in Oryctolagus cuniculus: studied in [Lee 2007]
Natural substrates and products in Oryctolagus cuniculus: two populations of p27 use different kinetics to phosphorylate Ser-10 and Thr-187 via phosphatidylinositol 3-Kinase in response to fibroblast growth factor-2 stimulation [Lee 2007]; two populations of p27 use differential kinetics to phosphorylate Ser-10 and Thr-187 via phosphatidylinositol 3-Kinase in response to fibroblast growth factor-2 stimulation [Lee 2007]
Source tissue in Oryctolagus cuniculus: corneal endothelium [Lee 2007]
Names used in Oryctolagus cuniculus: PI 3-kinase [Lee 2007]

Protein in Caenorhabditis elegans: studied in [Vanhaesebroeck 2001]; age-1 (Q94125) [Morris 1996]
Natural substrates and products in Caenorhabditis elegans: regulating longevity and diapause [Morris 1996]
Substrates and products in Caenorhabditis elegans: ATP + 1-phosphatidylinositol -> ADP + phosphatidylinositol 3-phosphate [Vanhaesebroeck 2001, Morris 1996]

Protein in Cricetulus griseus: studied in [Wilden 1994]
Natural substrates and products in Cricetulus griseus: the level of insulin receptor tyrosine kinase activity modulates the activities of phosphatidylinositol 3-kinase [Wilden 1994]
Substrates and products in Cricetulus griseus: ATP + 1-phosphatidylinositol -> ADP + phosphatidylinositol 3-phosphate [Wilden 1994]
Source tissue in Cricetulus griseus: cell culture (CHO cells) [Wilden 1994]

Protein in Candida albicans: VPS34 (Q92213) [Eck 2000]
Substrates and products in Candida albicans: ATP + 1-phosphatidylinositol -> ADP + phosphatidylinositol 3-phosphate [Eck 2000]
Molecular weight in Candida albicans: 118000 Da (calculation from nucleotide sequence) [Eck 2000]
Cloning in Candida albicans: CaVPS34 gene under the control of its own promoter is not able to complement the temperature-sensitive growth of Saccharomyces cerevisiae vps34, overexpression of CaVPS34 is sufficient to rescue the temperature-sensitive vps34 phenotype, suggesting a functional conservation in Candida albicans [Eck 2000]

Protein in Dictyostelium discoideum: studied in [Vanhaesebroeck 2001]; pikA (P54673), pikB (P54674), pikC (P54675), pikE (P54676) [Zhou 1995]
Substrates and products in Dictyostelium discoideum: ATP + 1-phosphatidylinositol -> ADP + phosphatidylinositol 3-phosphate [Vanhaesebroeck 2001, Zhou 1995]

Protein in Drosophila sp. (in: flies): studied in [Molz 1996]
Substrates and products in Drosophila sp. (in: flies): ATP + 1-phosphatidylinositol -> ADP + phosphatidylinositol 3-phosphate [Molz 1996]
Post-translational modification in Drosophila sp. (in: flies): phosphoprotein (the enzyme may be tyrosine-phosphorylated) [Molz 1996]

Protein in Mus musculus C57BL/6: C57BL/6 mice [Ban 2008, Wu 2010a]
Natural substrates and products in Mus musculus C57BL/6: ATP + 1-phosphatidyl-1D-myo-inositol -> ADP + 1-phosphatidyl-1D-myo-inositol 3-phosphate [Ban 2008]; PI3K signaling, overview [Ban 2008]

Protein in Rickettsia typhi ATCC VR-144 / Rickettsia typhi Wilmington: RT0135 (Q68XM2) (progressed in Vero 76 cells) [Voss 2020]
Natural substrates and products in Rickettsia typhi ATCC VR-144 / Rickettsia typhi Wilmington: ATP + 1-phosphatidyl-1D-myo-inositol -> ADP + 1-phosphatidyl-1D-myo-inositol 3-phosphate [Voss 2020]
Substrates and products in Rickettsia typhi ATCC VR-144 / Rickettsia typhi Wilmington: wild-type Risk1 binds preferentially to PIs (i.e., phosphatidylinositol [PI], phosphatidylinositol 4-phosphate [PI(4)P], phosphatidylinositol 4,5-bisphosphate [PI(4,5)P2], phosphatidylinositol 3,4,5-trisphosphate [PI(3,4,5)P3], and phosphatidylserine [PS]) over other lipids such as phosphatidylethanolamine (PE), phosphatidylcholine (PC), diacylglycerol (DAG), cholesterol, or sphingomyelin. Class III PI3Ks convert PI to phosphatidylinositol 3-phosphate [PI(3)P] [Voss 2020]

Natural substrates and products in Homo sapiens PI3K-C2alpha: class II PI3K enzymes may contribute to the generation of 3'-phosphoinositides following the activation of polypeptide growth factor receptors in vivo and thus mediate certain aspects of their biological activity [Arcaro 2000]
Substrates and products in Homo sapiens PI3K-C2alpha: ATP + 1-phosphatidylinositol -> ADP + phosphatidylinositol 3-phosphate [Arcaro 2000, Domin 1997]

References:
[Vanhaesebroeck 2001] Vanhaesebroeck, B.; Leevers, S.J.; Ahmadi, K.; Timms, J.; Katso, R.; Driscoll, P.C.; Woscholski, R.; Parker, P.J.; Waterfield, M.D. Synthesis and function of 3-phosphorylated inositol lipids (2001), Annu. Rev. Biochem., 70, 535-602.
[Wood 2002] Wood, V.; Gwilliam, R.; Rajandream, M.A.; Lyne, M.; Lyne, R.; et al. The genome sequence of Schizosaccharomyces pombe (2002), Nature, 415, 871-880.
[Arcaro 2000] Arcaro, A.; Zvelebil, M.J.; Wallasch, C.; Ullrich, A.; Waterfield, M.D.; Domin, J. Class II phosphoinositide 3-kinases are downstream targets of activated polypeptide growth factor receptors (2000), Mol. Cell. Biol., 20, 3817-3830.
[Deuter-Reinhard 1997] Deuter-Reinhard, M.; Apell, G.; Pot, D.; Klippel, A.; Williams, L.T.; Kavanaugh, W.M. SIP/SHIP inhibits Xenopus oocyte maturation induced by insulin and phosphatidylinositol 3-kinase (1997), Mol. Cell. Biol., 17, 2559-2565.
[Domin 1997] Domin, J.; Pages, F.; Volinia, S.; Rittenhouse, S.E.; Zvelebil, M.J.; Stein, R.C.; Waterfield, M.D. Cloning of a human phosphoinositide 3-kinase with a C2 domain that displays reduced sensitivity to the inhibitor wortmannin (1997), Biochem. J., 326, 139-147.
[Hong 1994] Hong, Z.; Verma, D.P.S. A phosphatidylinositol 3-kinase is induced during soybean nodule organogenesis and is associated with membrane proliferation (1994), Proc. Natl. Acad. Sci. USA, 91, 9617-9621.
[Molz 1996] Molz, L.; Chen, Y.W.; Hirano, M.; Williams, L.T. CpK is a novel class of Drosophila PtdIns 3-kinase containing a C2 domain (1996), J. Biol. Chem., 271, 13892-13899.
[Okada 1994a] Okada, T.; Sakuma, L.; Fukui, Y.; Hazeki, O.; Ui, M. Blockage of chemotactic peptide-induced stimulation of neutrophils by wortmannin as a result of selective inhibition of phosphatidylinositol 3-kinase (1994), J. Biol. Chem., 269, 3563-3567.
[Tang 1997] Tang, X.; Downes, C.P. Purification and characterization of Gbg-responsive phosphoinositide 3-kinases from pig platelet cytosol (1997), J. Biol. Chem., 272, 14193-14199.
[Thomson 1996] Thomson, F.J.; Moyes, C.; Scott, P.H.; Plevin, R.; Gould, G.W. Lysophosphatidic acid stimulates glucose transport in Xenopus oocytes via a phosphatidylinositol 3'-kinase with distinct properties (1996), Biochem. J., 316, 161-166.
[Wilden 1994] Wilden, P.A.; Kahn, C.R. The level of insulin receptor tyrosine kinase activity modulates the activities of phosphatidylinositol 3-kinase, microtubule-associated protein, and S6 kinases (1994), Mol. Endocrinol., 8, 558-567.
[Eck 2000] Eck, R.; Bruckmann, A.; Wetzker, R.; Kunkel, W. A phosphatidylinositol 3-kinase of Candida albicans: molecular cloning and characterization (2000), Yeast, 16, 933-944.
[Kimura 1995] Kimura, K.; Miyake, S.; Makuuchi, M.; Morita, R.; Usui, T.; Yoshida, M.; Horinouchi, S.; Fukui, Y. Phosphatidylinositol-3 kinase in fission yeast: a possible role in stress responses (1995), Biosci. Biotechnol. Biochem., 59, 678-682.
[Leevers 1996] Leevers, S.J.; Weinkove, D.; MacDougall, L.K.; Hafen, E.; Waterfield, M.D. The Drosophila phosphoinositide 3-kinase Dp110 promotes cell growth (1996), EMBO J., 15, 6584-6594.
[Linassier 1997] Linassier, C.; MacDougall, L.K.; Domin, J.; Waterfield, M.D. Molecular cloning and biochemical characterization of a Drosophila phosphatidylinositol-specific phosphoinositide 3-kinase (1997), Biochem. J., 321, 849-856.
[MacDougall 1995] MacDougall, L.K.; Domin, J.; Waterfield, M.D. A family of phosphoinositide 3-kinases in Drosophila identifies a new mediator of signal transduction (1995), Curr. Biol., 5, 1404-1415.
[Morris 1996] Morris, J.Z.; Tissenbaum, H.A.; Ruvkun, G. A phosphatidylinositol-3-OH kinase family member regulating longevity and diapause in Caenorhabditis elegans (1996), Nature, 382, 536-539.
[Stephens 1997] Stephens, L.R.; Eguinoa, A.; Erdjument-Bromage, H.; Lui, M.; Cooke, F.; Coadwell, J.; Smrcka, A.S.; Thelen, M.; Cadwallader, K.; Tempst, P.; Hawkins, P.T. The G beta gamma sensitivity of a PI3K is dependent upon a tightly associated adaptor, p101 (1997), Cell, 89, 105-114.
[Takegawa 1995] Takegawa, K.; DeWald, D.B.; Emr, S.D. Schizosaccharomyces pombe Vps34p, a phosphatidylinositol-specific PI 3-kinase essential for normal cell growth and vacuole morphology (1995), J. Cell Sci., 108, 3745-3756.
[Volinia 1994] Volinia, S.; Hiles, I.; Ormondroyd, E.; Nizetic, D.; Antonacci, R.; Rocchi, M.; Waterfield, M.D. Molecular cloning, cDNA sequence, and chromosomal localization of the human phosphatidylinositol 3-kinase p110 alpha (PIK3CA) gene (1994), Genomics, 24, 472-477.
[Weisman 2001] Weisman, R.; Choder, M. The fission yeast TOR homolog, tor1+, is required for the response to starvation and other stresses via a conserved serine (2001), J. Biol. Chem., 276, 7027-7032.
[Zhou 1995] Zhou, K.; Takegawa, K.; Emr, S.D.; Firtel, R.A. A phosphatidylinositol (PI) kinase gene family in Dictyostelium discoideum: biological roles of putative mammalian p110 and yeast Vps34p PI 3-kinase homologs during growth and development (1995), Mol. Cell. Biol., 15, 5645-5656.
[Lee 2007] Lee, J.G.; Kay, E.P. Two populations of p27 use differential kinetics to phosphorylate Ser-10 and Thr-187 via phosphatidylinositol 3-Kinase in response to fibroblast growth factor-2 stimulation (2007), J. Biol. Chem., 282, 6444-6454.
[Yang 2008] Yang, P.H.; Cheung, W.K.; Peng, Y.; He, M.L.; Wu, G.Q.; Xie, D.; Jiang, B.H.; Huang, Q.H.; Chen, Z.; Lin, M.C.; Kung, H.F. Makorin-2 is a neurogenesis inhibitor downstream of phosphatidylinositol 3-kinase/Akt (PI3K/Akt) signal (2008), J. Biol. Chem., 283, 8486-8495.
[Park 2008] Park, H.Y.; Kim, J.H.; Zuo, Z.; Do, S.H. Ethanol increases the activity of rat excitatory amino acid transporter type 4 expressed in Xenopus oocytes: role of protein kinase C and phosphatidylinositol 3-kinase (2008), Alcohol. Clin. Exp. Res., 32, 348-354.
[Farre 2010] Farre, J.C.; Mathewson, R.D.; Manjithaya, R.; Subramani, S. Roles of Pichia pastoris Uvrag in vacuolar protein sorting and the phosphatidylinositol 3-kinase complex in phagophore elongation in autophagy pathways (2010), Autophagy, 6, 86-99.
[Mammadova 2009] Mammadova, G.; Iwasaki, T.; Tokmakov, A.A.; Fukami, Y.; Sato, K.I. Evidence that phosphatidylinositol 3-kinase is involved in sperm-induced tyrosine kinase signaling in Xenopus egg fertilization (2009), BMC Dev. Biol., 9, 68.
[Hong 2008] Hong, C.C.; Kume, T.; Peterson, R.T. Role of crosstalk between phosphatidylinositol 3-kinase and extracellular signal-regulated kinase/mitogen-activated protein kinase pathways in artery-vein specification (2008), Circ. Res., 103, 573-579.
[Ban 2008] Ban, K.; Cooper, A.J.; Samuel, S.; Bhatti, A.; Patel, M.; Izumo, S.; Penninger, J.M.; Backx, P.H.; Oudit, G.Y.; Tsushima, R.G. Phosphatidylinositol 3-kinase gamma is a critical mediator of myocardial ischemic and adenosine-mediated preconditioning (2008), Circ. Res., 103, 643-653.
[Rivard 2009] Rivard, N. Phosphatidylinositol 3-kinase: a key regulator in adherens junction formation and function (2009), Front. Biosci., 14, 510-522.
[Wu 2010a] Wu, J.; Wrathall, J.R.; Schachner, M. Phosphatidylinositol 3-kinase/protein kinase Cdelta activation induces close homolog of adhesion molecule L1 (CHL1) expression in cultured astrocytes (2010), Glia, 58, 315-328.
[Schoijet 2008] Schoijet, A.C.; Miranda, K.; Girard-Dias, W.; de Souza, W.; Flawia, M.M.; Torres, H.N.; Docampo, R.; Alonso, G.D. A Trypanosoma cruzi phosphatidylinositol 3-kinase (TcVps34) is involved in osmoregulation and receptor-mediated endocytosis (2008), J. Biol. Chem., 283, 31541-31550.
[Liu 2012] Liu, J.; Zhou, J.; Xing, D. Phosphatidylinositol 3-kinase plays a vital role in regulation of rice seed vigor via altering NADPH oxidase activity (2012), PLoS ONE, 7, e33817.
[Voss 2020] Voss, O.H.; Gillespie, J.J.; Lehman, S.S.; Rennoll, S.A.; Beier-Sexton, M.; Rahman, M.S.; Azad, A.F. Risk1, a phosphatidylinositol 3-kinase effector, promotes Rickettsia typhi intracellular survival (2020), mBio, 11, e00820-20 .